Glycolysis in Thermococcus zilligii

Class: Carbohydrate degradation

Member: ADP-specific phosphofructokinase, gene pfkC, UniProt Q9HH12, EC 2.7.1.146
  beta-D-fructose 6-phosphate + ADP = beta-D-fructose 1,6-bisphosphate + AMP + H(+) [RHEA:20105]
  Cofactors: Mg(2+)
  Location: Cytoplasm
  Evidence for the pathway: by sequence model
